Reaction: a quinol (MNXM56807) + sulfate (MNXM58) = sulfite (MNXM726339) + a quinone (MNXM740099) + H2O (WATER)
Mass and charge balanced.

The same reaction in each source database:
- Rhea: a quinone + sulfite + H2O = a quinol + sulfate

Names: sulfite dehydrogenase (quinone)
EC numbers: 1.8.5.6 (sulfite dehydrogenase (quinone))
Source identifiers: Rhea 50760
MetaNetX MNXR169551
